glycerol degradation II

Organisms with evidence: Citrobacter freundii, Escherichia coli str. K-12 substr. MG1655, Ogataea angusta, Saccharomyces cerevisiae, Rattus norvegicus, Schizosaccharomyces pombe 972h-
Source: MetaCyc

Reactions in order:
1. glycerol + NAD+ <=> H+ + dihydroxyacetone + NADH (EC 1.1.1.6; GLYCDEH-RXN)
   enzyme: glycerol dehydrogenase [Citrobacter freundii], encoded by dhaD (P45511); activated by Mn2+; inhibited by Zn2+
   enzyme: glycerol dehydrogenase, gene not recorded (protein glycerol dehydrogenase subunit); activated by ammonium; inhibited by N-ethylmaleimide, EDTA (competitive), 2-mercaptoethanol, iodoacetamide, dithioerythritol
   enzyme: glycerol dehydrogenase [Escherichia coli], encoded by gldA (b3945); activated by K+, ammonium, Rb+; inhibited by Cu2+, 8-hydroxyquinoline, o-phenanthroline, N-ethylmaleimide, Ca2+; located in cytosol
2. dihydroxyacetone + ATP => H+ + glycerone phosphate + ADP (EC 2.7.1.29; GLYCERONE-KINASE-RXN)
   enzyme: dihydroxyacetone kinase, gene not recorded (protein dihydroxyacetone kinase subunit)
   enzyme: dihydroxyacetone kinase [Ogataea angusta], encoded by DAK (O60017)
   enzyme: dihydroxyacetone kinase [Saccharomyces cerevisiae], encoded by DAK2 (YFL053W), DAK1 (YML070W)
   enzyme: dihydroxyacetone kinase [Rattus norvegicus], encoded by Dak (Q4KLZ6)
   enzyme: dihydroxyacetone kinase [Citrobacter freundii], encoded by dhaK (P45510); activated by Ca2+ (allosteric), Mg2+ (allosteric)
   enzyme: dihdyroxyacetone kinase [Schizosaccharomyces pombe], encoded by dak2 (SPAC977.16c)

Genes (8): dhaD, gldA, DAK, DAK2, Dak, dhaK, dak2, DAK1

Identifier: PWY-6131
Pathway class: Glycerol Degradation
Part of: superpathway of glycerol degradation to 1,3-propanediol; glycerol degradation to butanol
Expected taxonomic range: Schizosaccharomyces; Bacteria
